Pathway figure: Mouse LrNK cells in other liver diseases (except for liver viral infection and liver cancer)
Paper: Role of liver-resident NK cells in liver immunity. Zheng Pan, et al. Hepatol Int. 2025 Apr;19(2). PMC12003521, F2
Automatic matches of the figure's words to Homo sapiens gene names (unchecked): CGAS, IL33, TNF, CXCL10, CXCR3, CD4

Caption: The role of mouse LrNK cells in other liver diseases (except for liver viral infection and liver cancer). a. In liver injury, the release and increase of DNAM-1 ligand, IL-7, IL-12, ATP could stimulate mouse LrNK cells to secrete IFN-γ, which protected hepatocytes from apoptosis by upregulating Bcl-xL. b. And the cGAS-STING signaling pathway within cDC1s was also activated and cDC1s secrete IL-12, which could promote the secretion of IFN-γ by mouse LrNK cells. c. In alcoholic liver injury, mouse LrNK cells were stimulated to secrete IL-17A and exacerbated liver injury. While the cNK cells could secrete IFN-γ, which inhibited the activation of mouse LrNK cells. d. In liver fibrosis, γδT cells could activate mouse LrNK cells via the CD137L-CD137 axis to kill HSCs. So, the liver fibrosis improved. e. In portal vein hypertension, increased IL-33 could activate the Akt-FoxO and MAPK signaling pathways within mouse LrNK cells and decreased the expression of TRAIL on mouse LrNK cells. Thereby, the anti-tumor activity of mouse LrNK cells was diminished. f. In the mouse model of islet transplantation, the IBMIR-induced TNF-α could activate mouse LrNK cells to kill grafted islet by CXCR3-CXCL10 and TRAIL-TRAIL DR5 axes. g. In PBC, the CD4+ T cells were inhibited by mouse LrNK cells, which improve the immune injury. h. Partial hepatectomy could decrease the expression of TRAIL on mouse LrNK cells and attenuate the anti-tumor activity. Meanwhile, FICZ, the AhR agonist, could activate the AhR-FoxO1 within mouse LrNK cells, increased the expression of TRAIL and anti-tumor activity. i. In obesity, the mouse LrNK cells could secrete OPN, which promoted hepatic ER stress and IR. Abbreviations: LrNK cells liver-resident natural killer cells, DNAM-1 DNAX accessory molecule-1, IL interleukin, ATP adenosine triphosphate, IFN-γ interferon-γ, cGAS cyclic GMP-AMP, STING stimulator of interferon genes, cDC1s type 1 conventional dendritic cells, cNK conventional natural killer cells, HSCs hepatic stellate cells, TRAIL tumor necrosis factor (TNF)-related apoptosis-inducing ligand, IBMIR instant blood-mediated inflammatory reaction, TNF-α tumor necrosis factor α, TRAIL DR5 TRAIL death receptor 5, PBC primary biliary cholangitis, FICZ 6-formylindolo[3,2-b]carbazole, AhR aryl hydrocarbon receptor, OPN osteopontin, ER endoplasmic reticulum, IR insulin resistance
